EC 2.4.1.B50: monoglucosylarchaeol synthase (BRENDA)
Reaction: UDP-alpha-D-glucose + archaeol = UDP + 1,2-bis-phytanyl-sn-glycero-3-O-beta-D-glucoside
Class: Transferases > Glycosyltransferases > Hexosyltransferases
Synonyms: archaeol:UDPglucose beta-glucosyltransferase, MGA synthase
BRENDA pathways: lipid metabolism

Protein in Methanothermobacter thermautotrophicus: studied in [Morii 2007]
Natural substrates and products in Methanothermobacter thermautotrophicus: UDP-alpha-D-glucose + archaeol -> UDP + 2,3-bis(O-phytanyl)-sn-glycero-1-O-beta-D-glucoside (the enzyme is involved in the biosynthesis of ether-type glycolipids. The sole sugar moiety of glycolipids and phosphoglycolipids in Methanothermobacter thermautotrophicus is a gentiobiosyl group [beta-D-glucosyl-(1->6)-D-glucose]. Synthesis of the glycolipids occurs in two steps: glucose is transferred from UDP-glucose to archaeol to form monoglucosylarchaeol, followed by a second transfer to form diglucosylarchaeol) [Morii 2007]
Substrates and products in Methanothermobacter thermautotrophicus: UDP-alpha-D-glucose + 1,2-bis-O-phytanyl-sn-glycerol -> UDP + ? (8.6% of the activity compared to archaeol) [Morii 2007]; UDP-alpha-D-glucose + 2,3-bis-O-geranygeranyl-sn-glycerol -> UDP + ? (29% of the activity compared to archaeol) [Morii 2007]; UDP-alpha-D-glucose + archaeol -> UDP + 2,3-bis(O-phytanyl)-sn-glycero-1-O-beta-D-glucoside [Morii 2007]; UDP-alpha-D-glucose + caldarchaeol -> UDP + caldarchaeol-1-O-beta-D-glucoside (as efficient as archaeol) [Morii 2007]; UDP-alpha-D-glucose + caldarchaetidylinositol -> UDP + beta-D-glucosyl caldarchaetidylinositol (about 90% of the activity compared to archaeol) [Morii 2007]
Metals and ions in Methanothermobacter thermautotrophicus: K+ (stimulates, maximum activity at 0.5 M) [Morii 2007]; enzyme does not require Mg2+ [Morii 2007]
Activators (+) in Methanothermobacter thermautotrophicus: 1-archaetidyl-1D-myo-inositol (addition of archaetidylinositol is essential) [Morii 2007]
Localisation in Methanothermobacter thermautotrophicus: the enzyme is concentrated in the soluble fraction [Morii 2007]
pH optimum in Methanothermobacter thermautotrophicus: 8 [Morii 2007]
pH range in Methanothermobacter thermautotrophicus: 6.8-8.9 (pH 6.8: about 45% of maximal activity, pH 8.9: about 80% of maximal activity) [Morii 2007]
Temperature optimum in Methanothermobacter thermautotrophicus: 60 °C (assay at) [Morii 2007]
Names used in Methanothermobacter thermautotrophicus: archaeol:UDPglucose beta-glucosyltransferase [Morii 2007]; MGA synthase [Morii 2007]

Protein in Methanothermobacter thermautotrophicus DSM 1053: studied in [Morii 2007]
Natural substrates and products in Methanothermobacter thermautotrophicus DSM 1053: UDP-alpha-D-glucose + archaeol -> UDP + 2,3-bis(O-phytanyl)-sn-glycero-1-O-beta-D-glucoside (the enzyme is involved in the biosynthesis of ether-type glycolipids. The sole sugar moiety of glycolipids and phosphoglycolipids in Methanothermobacter thermautotrophicus is a gentiobiosyl group [beta-D-glucosyl-(1->6)-D-glucose]. Synthesis of the glycolipids occurs in two steps: glucose is transferred from UDP-glucose to archaeol to form monoglucosylarchaeol, followed by a second transfer to form diglucosylarchaeol) [Morii 2007]
Substrates and products in Methanothermobacter thermautotrophicus DSM 1053: UDP-alpha-D-glucose + 1,2-bis-O-phytanyl-sn-glycerol -> UDP + ? (8.6% of the activity compared to archaeol) [Morii 2007]; UDP-alpha-D-glucose + 2,3-bis-O-geranygeranyl-sn-glycerol -> UDP + ? (29% of the activity compared to archaeol) [Morii 2007]; UDP-alpha-D-glucose + archaeol -> UDP + 2,3-bis(O-phytanyl)-sn-glycero-1-O-beta-D-glucoside [Morii 2007]; UDP-alpha-D-glucose + caldarchaeol -> UDP + caldarchaeol-1-O-beta-D-glucoside (as efficient as archaeol) [Morii 2007]

References:
[Morii 2007] Morii, H.; Eguchi, T.; Koga, Y. In vitro biosynthesis of ether-type glycolipids in the methanoarchaeon Methanothermobacter thermautotrophicus (2007), J. Bacteriol., 189, 4053-4061.